Curated chemical-gene interactions, Comparative Toxicogenomics Database
Organism: Bathymodiolus azoricus

The compound results in increased phosphorylation of protein:
- MAPK1, MAPK3 (PMID 19041413)

The compound results in increased expression of protein modified form:
- MAPK14 (PMID 19041413)

Compound: Lipopolysaccharides (MeSH D008070)
